HM781-36B
Homo sapiens, Comparative Toxicogenomics Database, MeSH C557213

HM781-36B results in increased secretion of protein:
- LDHA (PMID 37660997)

Effects on cell and tissue processes:
- HM781-36B results in increased negative regulation of ATP biosynthetic process, in Intestines, Jejunum, Spheroids, Cellular (PMID 37660997)
